Reaction: NAD+ + (S)-2-Butanol <-> NADH + H+ + 2-Butanone (SABIO-RK)
MetaNetX Reaction: MNXR130023

Macaca mulatta: alcohol dehydrogenase (EC 1.1.1.1), ADH1A (P28469). Source: Alpha-isoenzyme of alcohol dehydrogenase from monkey liver. Cloning, expression, mechanism, coenzyme, and substrate specificity (PMID 1618764).
  (S)-2-Butanol + NAD+ => H+ + NADH + 2-Butanone; tissue liver; rate law Random Bi Bi; recombinant; pH 7.3, 30 °C; Km((S)-2-Butanol) 0.0014 M, concentration((S)-2-Butanol) 0.0001 to 0.002 M, concentration(NAD+) 0.002 M, kcat 1.4 s^-1
Mesocricetus auratus: alcohol dehydrogenase (EC 1.1.1.1). Source: Isolation and characterization of three alcohol dehydrogenase isozymes from Syrian golden hamsters (PMID 8730210).
  NAD+ + (S)-2-Butanol => NADH + 2-Butanone + H+; tissue liver; rate law Michaelis-Menten; pH 10, 25 °C; concentration(unknown compound) 1e-09 to 1e-08 M, kcat 1.767 s^-1, concentration(NAD+) 0.0024 M, Km((S)-2-Butanol) 0.00025 M, kcat/Km((S)-2-Butanol) 6667 M^-1 s^-1
  NAD+ + (S)-2-Butanol => H+ + NADH + 2-Butanone; tissue liver; rate law Michaelis-Menten; pH 10, 25 °C; kcat 1.067 s^-1, Km((S)-2-Butanol) 0.00076 M, concentration(NAD+) 0.0024 M, concentration(unknown compound) 1e-09 to 1e-08 M, kcat/Km((S)-2-Butanol) 1333 M^-1 s^-1
  NAD+ + (S)-2-Butanol => 2-Butanone + H+ + NADH; tissue testis
Mesocricetus auratus: carbonyl reductase (NADPH) (EC 1.1.1.184), Q9Z245. Source: Enzymatic characteristics and subcellular distribution of a short-chain dehydrogenase/reductase family protein, P26h, in hamster testis and epididymis (PMID 11141073).
  NAD+ + (S)-2-Butanol => H+ + 2-Butanone + NADH; tissue testis; rate law Michaelis-Menten; recombinant; pH 7, 25 °C; concentration(NAD+) 0.001 M, Vmax/Km((S)-2-Butanol) 1.8 katal M^-1 g^-1, Km((S)-2-Butanol) 7.2e-05 M, Vmax 0.0001295 katal g^-1